a 14-methylpentadecanoyl-[acp] (cpd48428) in ModelSEED biochemistry

formula C30H56N3O9PR2S, charge 0; SMILES *[NH2+][C@@H](COP(=O)([O-])OCC(C)(C)[C@@H](O)C(=O)NCCC(=O)NCCSC(=O)CCCCCCCCCCCCC(C)C)C(*)=O

Synonyms: a 14-methylpentadecanoyl-[acyl-carrier-protein]

MetaCyc 14-Methylpentadecanoyl-ACPs

Consumed in:
- NAD + a 14-methylpentadecanoyl-[acp] <=> NADH + H+ + a (2E)-14-methylpentadec-2-enoyl-[acp] (rxn57391)
- NADP + a 14-methylpentadecanoyl-[acp] <=> NADPH + H+ + a (2E)-14-methylpentadec-2-enoyl-[acp] (rxn57671)
- H2O + a 14-methylpentadecanoyl-[acp] <=> H+ + ACP + 14-methylpentadecanoate (rxn57954)